Reaction: 375 Beta-1,3/1,4-glucan (Barley, n=4, Glc beta1->3,4 Glc) (MNXM146529) = Beta-1,3/1,4-glucan (Barley, n=1500, Glc beta1->3,4 Glc) (MNXM147049) + 374 H2O (WATER)
Not balanced or not checked.
Compounds:
- Beta-1,3/1,4-glucan (Barley, n=4, Glc beta1->3,4 Glc) (MNXM146529; biggM:glucan4)
- Beta-1,3/1,4-glucan (Barley, n=1500, Glc beta1->3,4 Glc) (MNXM147049; biggM:glucan1500)
- H2O (WATER; mnx:WATER), H2O, charge 0, SMILES [H]O[H]

The same reaction in each source database:
- BiGG: 375 Beta-1,3/1,4-glucan (Barley, n=4, Glc beta1->3,4 Glc) = 374 H2O H2O + Beta-1,3/1,4-glucan (Barley, n=1500, Glc beta1->3,4 Glc)

Names: Glucan hydrolysis by beta-1,4- and beta-1,3 glucosidase

Source identifiers: BiGG GLSe
MetaNetX MNXR100274
